# heme o synthase
KEGG ortholog K02257
Symbol: COX10, ctaB, cyoE
EC: 2.5.1.141

Reactions catalysed
  Heme + H2O + trans,trans-Farnesyl diphosphate <=> Heme O + Diphosphate (R07411)

Pathways
  Oxidative phosphorylation (map00190)
  Porphyrin metabolism (map00860)
  Metabolic pathways (map01100)
  Biosynthesis of secondary metabolites (map01110)
  Biosynthesis of cofactors (map01240)
  Thermogenesis (map04714)

Modules
  Cytochrome c oxidase (M00154)

Diseases
  Cytochrome c oxidase (COX) deficiency (H01368)

Functional classification
  KEGG Orthology (KO) > Brite Hierarchies > Protein families: metabolism > Prenyltransferases
  KEGG Orthology (KO) > Brite Hierarchies > Protein families: genetic information processing > Mitochondrial biogenesis
  Enzymes > 2. Transferases > 2.5  Transferring alkyl or aryl groups, other than methyl groups > 2.5.1  Transferring alkyl or aryl groups, other than methyl groups (only sub-subclass identified to date) > 2.5.1.141  heme o synthase
  Prenyltransferases > Compound prenylation > Protoheme farnesyltransferase
  Mitochondrial biogenesis > Mitochondrial quality control factors > Mitochondrial respiratory chain complex assembly factors > Complex-IV assembly factors

Genes in model organisms
  Homo sapiens (human): COX10
  Mus musculus (house mouse): Cox10
  Drosophila melanogaster (fruit fly): Cox10
  Caenorhabditis elegans (nematode): cox-10
  Saccharomyces cerevisiae (budding yeast): COX10
  Arabidopsis thaliana (thale cress): COX10
  Escherichia coli K-12 MG1655: cyoE
  Bacillus subtilis subsp. subtilis 168: ctaO, ctaB
  Rattus norvegicus (rat): Cox10
  Danio rerio (zebrafish): cox10
  Schizosaccharomyces pombe (fission yeast): cox10
  Oryza sativa japonica (Japanese rice): 4323939
  Mycobacterium tuberculosis H37Rv: Rv1451
  Pseudomonas aeruginosa PAO1: PA0113, cyoE
  Synechocystis sp. PCC 6803: ctaB

Cross-references
  COG: COG0109
  GO: 0008495

References
  Glerum DM and Tzagoloff A. Isolation of a human cDNA for heme A:farnesyltransferase by functional complementation of a yeast cox10 mutant. Proc Natl Acad Sci U S A 91:8452-6 (1994) PMID:8078902
  Brown BM et al. Heme O synthase and heme A synthase from Bacillus subtilis and Rhodobacter sphaeroides interact in Escherichia coli. Biochemistry 43:13541-8 (2004) doi:10.1021/bi048469k
  Chepuri V et al. The sequence of the cyo operon indicates substantial structural similarities between the cytochrome o ubiquinol oxidase of Escherichia coli and the aa3-type family of cytochrome c oxidases. J Biol Chem 265:11185-92 (1990) PMID:2162835
  Saiki K et al. Heme O biosynthesis in Escherichia coli: the cyoE gene in the cytochrome bo operon encodes a protoheme IX farnesyltransferase. Biochem Biophys Res Commun 189:1491-7 (1992) PMID:1336371
